Automatic matches of the figure's words to Homo sapiens gene names (unchecked): RBX1, KEAP1, CUL3, SF, GCLC, GCLM, NQO1

Caption: Under normal conditions, NRF2 is bound by KEAP1 as part of a CUL3-RBX1 complex that facilitates its ubiquitylation and proteasomal degradation. Electrophiles (i.e. sulforaphane [SF]) oxidize key cysteine residues in KEAP1 that causes a conformational change in the NRF2-KEAP1 complex that prevents ubiquitylation of NRF2. Thus, newly synthesized NRF2 accumulates and transcription of its target genes begins (left side). In renal cancers, somatic mutations in KEAP1, CUL3, or NRF2, or post-translational modifications to KEAP1 prevent ubiquitylation of NRF2 and result in constitutive activation of the NRF2 cascade. In this case, NRF2 is constantly transcribing its target genes, thus protecting the cancer cell (right side).
Paper: Filtering through the role of NRF2 in kidney disease. Cody J. Schmidlin, et al. Arch Pharm Res. ;43(3):361-369. PMC6994339, Figure 1:
Pathway figure: Filtering through the role of NRF2 in kidney disease
